Automatic matches of the figure's words to Homo sapiens gene names (unchecked): CTSG, CTSO, C3AR1, ELANE, RUNX3, SPI1, PLAUR, LTBR, F2R, FYN, PAG1, PRF1, NFE2, PRKCH, CTSZ
Automatic matches of the figure's words to Mus musculus gene names (unchecked): Ctsg, Ctso, C3ar1, Elane, Runx3, Spi1, Plaur, Ltbr, F2r, Fyn, Pag1, Prf1, Nfe2, Prkch, Ctsz, oel

Caption: The diseases and functions analysis by integrated pathway analysis using 20 MeDEGs. (a) The top interaction networks involved by 15 MeDEGs. (b) Canonical pathway analysis of 20 MeDEGs in PBMC from SSc patients as compared with normal controls. Statistically significant pathways were shown. (c) Most genes (12/20) are involved with cell movements of leukocytes, cell movement of antigen presenting cells, migration of phagocytes, chemotaxis of granulocytes, homing of leukocytes, and chemotaxis of neutrophils. (d) The network from 10 DEGs is involved with adhesion of vascular endothelial cells, immune response of leukocytes, activation of leukocytes, immune response of macrophages, and response of myeloid cells. (e) Most genes (12/20) are involved with proliferation of blood cells, cell proliferation of tumor cell lines, and proliferation of epithelial cells. (f) The network from 8 genes is involved with immune response of cells and inflammatory response.
Paper: Integration of Genome-Wide DNA Methylation and Transcription Uncovered Aberrant Methylation-Regulated Genes and Pathways in the Peripheral Blood Mononuclear Cells of Systemic Sclerosis. Honglin Zhu, et al. Int J Rheumatol. 2018;2018:7342472. PMC6139224, F6
Pathway figure: Diseases and functions analysis by integrated pathway analysis using 20 MeDEGs
